axitinib
Type: synthetic organic, approved drug

Targets:
kinase insert domain receptor [KDR] (inhibitor, inhibition; pKd 8.2; human; PMID 22037378)
kinase insert domain receptor [KDR] (inhibitor, inhibition; pIC50 9.6; human; PMID 20869793)
polo like kinase 4 [PLK4] (inhibitor, inhibition; pIC50 7.3; human; PMID 23829549)